PHLPP1 (Homo sapiens): relations recorded in HumanCyc
These relations were computed from reaction records, so a cited paper may support only one of the underlying steps.

PHLPP1 catalyses a step that precedes the step catalysed by GALNT1 [PMID 7592619, 8690719]; GALNT10; GALNT11; GALNT12; GALNT13; GALNT14; GALNT15; GALNT16; GALNT17; GALNT18; GALNT2; GALNT3; GALNT4; GALNT5; GALNT6; GALNT7; GALNT8; GALNT9; GALNTL6; OGT [PMID 2137449]; SELENOO [PMID 30270044].